MNXR204277: reaction in the MetaNetX namespace

Reaction: H(+) [side 1] + ADP [side 1] + Atorvastatin-lactone-ether-glucuronide / G3 [side 1] + phosphate [side 1] = ATP [side 1] + Atorvastatin-lactone-ether-glucuronide / G3 [side 2] + H2O [side 1]
Mass and charge balanced. Transport between compartments.
Compounds:
- H(+) (MNXM1; mnx:PROTON), H, charge 1, SMILES [H+]
- ADP (MNXM40333; chebi:456216), C10H12N5O10P2, charge -3, SMILES NC1=NC=NC2=C1N=CN2[C@@H]1O[C@H](COP(=O)([O-])OP(=O)([O-])[O-])[C@@H](O)[C@H]1O
- Atorvastatin-lactone-ether-glucuronide / G3 (MNXM744661; biggM:atvlacgluc), C39H41FN2O10, charge 0, SMILES CC(C)C1=C(C(=O)NC2=CC=CC=C2)C(C2=CC=CC=C2)=C(C2=CC=C(F)C=C2)N1CCC1CC(OC2OC(C(=O)O)C(O)C(O)C2O)CC(=O)O1
- phosphate (MNXM9; chebi:43474), HO4P, charge -2, SMILES [H]OP(=O)([O-])[O-]
- ATP (MNXM3; chebi:30616), C10H12N5O13P3, charge -4, SMILES NC1=NC=NC2=C1N=CN2[C@@H]1O[C@H](COP(=O)([O-])OP(=O)([O-])OP(=O)([O-])[O-])[C@@H](O)[C@H]1O
- H2O (WATER; mnx:WATER), H2O, charge 0, SMILES [H]O[H]

The same reaction in each source database:
- VMH ATVLACGLUCabc: Water [cytosol] + ATP [cytosol] + atorvastatin-lactone-ether-glucuronide / G3 [extracellular] => h [cytosol] + ADP [cytosol] + hydrogenphosphate [cytosol] + atorvastatin-lactone-ether-glucuronide / G3 [cytosol]
